superpathway of D-myo-inositol (1,4,5)-trisphosphate metabolism

Organism: Homo sapiens
Source: HumanCyc (Pathway Commons 12) PWY-6358

Steps in order:

Step 1: D-myo-inositol (1,4,5)-trisphosphate + ATP → D-myo-inositol (1,3,4,5)-tetrakisphosphate + ADP + H+
Reaction: D-myo-inositol (1,4,5)-trisphosphate + ATP → D-myo-inositol (1,3,4,5)-tetrakisphosphate + ADP + H+
Compartment: cytosol
Catalysed by: IP3K (ITPKB); activated by Ca2+ | inositol-trisphosphate 3-kinase C (ITPKC); activated by Ca2+ | inositol 1,3,4,6-tetrakisphosphate 5-kinase (IPMK) [nuclear lumen] | IP3K (ITPKA); activated by Ca2+ (EC 2.7.1.127)
Evidence (PubMed): 9374536, 11846419, 11085927, 12223481
Followed by: step 6, step 2

Step 2: D-myo-inositol (1,3,4,5)-tetrakisphosphate + H2O → D-myo-inositol (1,4,5)-trisphosphate + phosphate
Reaction: D-myo-inositol (1,3,4,5)-tetrakisphosphate + H2O → D-myo-inositol (1,4,5)-trisphosphate + phosphate
Compartment: cytosol
Catalysed by: multiple inositol polyphosphate phosphatase 1 (MINPP1) [endoplasmic reticulum] | PTEN (EC 3.1.3.62)
Evidence (PubMed): 9923613, 9593664
Followed by: step 1, step 3

Step 3: D-myo-inositol (1,4,5)-trisphosphate + H2O → D-myo-inositol (1,4)-bisphosphate + phosphate
Reaction: D-myo-inositol (1,4,5)-trisphosphate + H2O → D-myo-inositol (1,4)-bisphosphate + phosphate
Compartment: cytosol
Catalysed by: 5PTASE (INPP5B) | synaptojanin 2 (SYNJ2) | inositol polyphosphate 5-phosphatase OCRL1 | synaptojanin 1 (SYNJ1) | SKIP (INPP5K) | phosphatidylinositol-4,5-bisphosphate 5-phosphatase, A (INPP5J) | 5PTASE (INPP5A) | SHIP2 (INPPL1) | phosphatidylinositide phosphatase SAC2 (INPP5F) (EC 3.1.3.56)
Evidence (PubMed): 1718960, 9388224, 7761412, 8552192, 10593988, 10753883, 8383126
Followed by: step 4

Step 4: D-myo-inositol (1,4)-bisphosphate + H2O → 1D-myo-inositol (4)-monophosphate + phosphate
Reaction: D-myo-inositol (1,4)-bisphosphate + H2O → 1D-myo-inositol (4)-monophosphate + phosphate
Compartment: cytosol
Catalysed by: IPPASE (INPP1) (EC 3.1.3.57)
Evidence (PubMed): 8390685
Followed by: step 5

Step 5: 1D-myo-inositol (4)-monophosphate + H2O → myo-inositol + phosphate
Reaction: H2O + 1D-myo-inositol (4)-monophosphate → myo-inositol + phosphate
Compartment: cytosol
Catalysed by: myo-inositol monophosphatase 2 | inositol monophosphatase 1 monomer (IMPA1) | inositol monophosphatase 3 (BPNT2) | inositol monophosphatase 1; activated by Mg2+ | inositol monophosphatase 2 monomer (IMPA2) (EC 3.1.3.25)
Where:
  myo-inositol monophosphatase 2 = complex of 2 inositol monophosphatase 2 monomer (IMPA2)
  inositol monophosphatase 1 = complex of 2 inositol monophosphatase 1 monomer (IMPA1)
Evidence (PubMed): 17068342

Step 6: D-myo-inositol (1,3,4,5)-tetrakisphosphate + H2O → D-myo-inositol (1,3,4)-trisphosphate + phosphate
Reaction: D-myo-inositol (1,3,4,5)-tetrakisphosphate + H2O → D-myo-inositol (1,3,4)-trisphosphate + phosphate
Compartment: cytosol
Catalysed by: phosphatidylinositol-4,5-bisphosphate 5-phosphatase, A (INPP5J) | SKIP (INPP5K) | synaptojanin 2 (SYNJ2) | HP51CN (INPP5D); inhibited by p-hydroxymercuribenzoate; inhibited by 2,3-diphosphoglycerate | synaptojanin 1 (SYNJ1) | 5PTASE (INPP5A); activated by Mg2+; inhibited by 2,3-diphosphoglycerate | 5PTASE (INPP5A) | 5PTASE (INPP5B) | SHIP2 (INPPL1) | inositol polyphosphate 5-phosphatase OCRL1 (EC 3.1.3.56)
Where:
  p-hydroxymercuribenzoate = p-hydroxymercuribenzoic acid
Evidence (PubMed): 10753883, 9388224, 8769125, 8552192, 8383126, 1718960, 9824312, 7761412, 10593988

Genes (20): BPNT2, IMPA1, IMPA2, INPP1, INPP5A, INPP5B, INPP5D, INPP5F, INPP5J, INPP5K, INPPL1, IPMK, ITPKA, ITPKB, ITPKC, MINPP1, OCRL, PTEN, SYNJ1, SYNJ2